OGFOD2 (2-oxoglutarate and iron-dependent oxygenase domain containing 2)
Signalling relations curated in SPIKE. Organism: Homo sapiens.

Interacts with: KAT5 (Y2H) [PMID 16169070, 17145710]; EEF1G (Y2H) [PMID 16169070, 17145710]